Kinase: Prkca (protein kinase C alpha)
Species: Sus scrofa
Database: PhosphoSitePlus kinase-substrate dataset
Notation: residue and position, then seven residues on each side, with modifiable residues in lower case

Substrates (1):
- GFAP (glial fibrillary acidic protein): S8 MERRRVtsAARRsYV in Filament_head (in vitro, rat kinase); S34 LGPGPRLsLARMPPP in Filament_head (in vitro, rat kinase); S13 VtsAARRsYVSSLET in Filament_head (in vitro, rat kinase)
